Pathway figure: Normal and Pathological NRF2 Signalling in the Central Nervous System
Paper: Normal and Pathological NRF2 Signalling in the Central Nervous System. Tony Heurtaux, et al. Antioxidants (Basel). 2022 Aug;11(8):1426. PMC9394413, F4a
Automatic matches of the figure's words to Homo sapiens gene names (unchecked): GABPA, NFE2L2, KEAP1, BACH1, BRIP1

Caption: NRF2-signalling-based therapeutic strategies in brain dysfunctions. Targeting NRF2 pathway in brain diseases appears as a promising therapeutic strategy. Different options exist depending on the context (cancer (A), ageing (B), and neurodegenerative diseases (C)), NRF2 levels, and the cells to target (neuronal or glial cells). NRF2 and NRF2-negative regulators (KEAP1, BACH1, BACH2) can be targeted in these different conditions. The emergence of senotherapeutic drugs (senolytics, senomorphics) coupled to epigenetic modifiers (inhibitors/activators of histone acetyltransferases, histone deacetylases, histone demethylases, and histone methyltransferases) could provide a great number of translational opportunities and thus contribute to improving human health.
